Organism: Homo sapiens
Source: Membranome, membrane

Members (14):
- ATP1B4, CLIC1, EMD, FAM209A, FAM209B, LEMD1, MTDH, NFXL1, SUN1, SUN2, SUN3, SUN5, TMPO, TOR1AIP1

Category: Nuclear inner membrane